SynGO synapse annotation of AGRN
Organism: Gallus gallus
Type: Gene Ontology causal activity model
Rationale: Agrin is concentrated in the synaptic cleft of ribbon (Fig. 4) and conventional (Fig. 5) synapses of the inner and outer plexiform layers. As the majority of synapses in plexiform layers are labeled and many of these synapses are glutamatergic (PMID: 7902364) we assume that excitatory glutamateric synapses contain Agrin in the synaptic cleft. 12/6/2017 Pim - Feedback Gundelfinger lab: "There is perfect evidence that Agrin is part of the cleft ECM. The supporting evidence identifies Agrin as HSPG component of the ECM. We believe that the evidence for our annotation is very strong." Therefore, ECM part of the term is derived from knowledge on the canonical function of the protein.This notion agreed with annotations present in the Uniprot database.. Experimental description: "Fertilized White Leghorn Chicken eggs ...", p. 4189
Gene products: AGRN

Annotated activities:
1. activity of AGRN [electron microscopy, immunodetection assay: PMID 10594644]
   occurs in: extracellular matrix of synaptic cleft (part of photoreceptor ribbon synapse) [PMID 10594644]

2. activity of AGRN [electron microscopy, immunodetection assay: PMID 10594644]
   occurs in: extracellular matrix of synaptic cleft (part of glutamatergic synapse (part of retina)) [PMID 10594644]